BLVRB: pathway-derived functional interactions
Reactome functional interaction network. Organism: Homo sapiens.

BLVRB is acted on by [expression control] GATA1, TAL1.